Reactions recorded in ECMDB (Escherichia coli K-12 MG1655)

L-Glutamyl-tRNA(Glu) + NADPH + Hydrogen ion + tRNA(Glu) <=> (S)-4-Amino-5-oxopentanoate + NADP
4-(Cytidine 5'-diphospho)-2-C-methyl-D-erythritol + Adenosine triphosphate <=> 2-Phospho-4-(cytidine 5'-diphospho)-2-C-methyl-D-erythritol + ADP + Hydrogen ion
Adenosine triphosphate + D-Ribose-5-phosphate <=> Adenosine monophosphate + Hydrogen ion + Phosphoribosyl pyrophosphate
N-Substituted aminoacyl-tRNA + Water <=> N-Substituted amino acid + tRNA
CDP-diacylglycerol + L-Serine <=> Cytidine monophosphate + PS(16:0/16:0)
Isocitric acid + NADP <=> alpha-Ketoglutarate + Carbon dioxide + NADPH (R00267; PMID 21988831)
2-Ketobutyric acid + Hydrogen ion + Pyruvic acid => 2-Aceto-2-hydroxy-butyrate + Carbon dioxide
alpha-Ketoisovaleric acid + Water + 5,10-Methylene-THF + a-Ketoisovaleric acid <=> 2-Dehydropantoate + Tetrahydrofolic acid
beta-Alanine + Adenosine triphosphate + (R)-Pantoate <=> Adenosine monophosphate + Hydrogen ion + Pantothenic acid + Pyrophosphate
Adenosine triphosphate + (R)-Pantoate + beta-Alanine <=> Adenosine monophosphate + Pyrophosphate
L-Aspartic acid + Hydrogen ion <=> beta-Alanine + Carbon dioxide
Glucose 6-phosphate + Alpha-D-glucose 6-phosphate <=> beta-D-Glucose 6-phosphate
Glucose 6-phosphate <=> beta-D-Fructose 6-phosphate
Dihydroxyacetone phosphate <=> D-Glyceraldehyde 3-phosphate
D-Glyceraldehyde 3-phosphate <=> Dihydroxyacetone phosphate
alpha-D-Glucosamine 1-phosphate <=> Glucosamine 6-phosphate
6-Hydroxymethyl dihydropterin + p-Aminobenzoic acid <=> 7,8-Dihydropteroic acid + Water
2 Adenosine triphosphate + L-Glutamine + Water + Hydrogen carbonate => 2 ADP + Carbamoylphosphate + L-Glutamate + 2 Hydrogen ion + Phosphate
2,3-Dihydrodipicolinic acid + Hydrogen ion + NADPH => NADP + Tetrahydrodipicolinate
L-Lactic acid + 2 Ferricytochrome c <=> Pyruvic acid + 2 Ferrocytochrome c + 2 Hydrogen ion
L-Seryl-tRNA(Sec) + Phosphoroselenoic acid <=> L-Selenocysteinyl-tRNA(Sec) + Phosphate
Formic acid + NAD <=> Hydrogen ion + Carbon dioxide + NADH
L-Arginine + Hydrogen ion <=> Agmatine + Carbon dioxide
Water + Inosinic acid <=> Phosphoribosyl formamidocarboxamide
D-Alanine + FAD + Water => FADH2 + Ammonium + Pyruvic acid (PMID 21988831)
N10-Formyl-THF + AICAR <=> Tetrahydrofolic acid + Phosphoribosyl formamidocarboxamide
Adenosine triphosphate + Glycine + 5-Phosphoribosylamine <=> ADP + Glycineamideribotide + Hydrogen ion + Phosphate
Hydrogen ion + Malonic semialdehyde + NADPH => 3-Hydroxypropanoate + NADP
Nicotinamide ribotide + Pyrophosphate + Adenosine triphosphate + Water <=> Nicotinic acid + Phosphoribosyl pyrophosphate + ADP + Phosphate
Adenosine triphosphate + Nicotinic acid adenine dinucleotide + Ammonia <=> Adenosine monophosphate + Pyrophosphate + NAD
L-Aspartic acid + Guanosine triphosphate + Inosinic acid <=> Adenylsuccinic acid + Guanosine diphosphate + 2 Hydrogen ion + Phosphate
Dimethylallylpyrophosphate + tRNA <=> Pyrophosphate + tRNA containing 6-isopentenyladenosine
Hydrogen ion + PS(16:0/16:0) <=> Carbon dioxide + PE(14:0/14:0)
Adenosine diphosphate ribose + Water <=> Adenosine monophosphate + 2 Hydrogen ion + D-Ribose-5-phosphate
Water + UDP-N-acetylmuramoyl-L-alanyl-D-gamma-glutamyl-meso-2,6-diaminopimelate-D-alanine => D-Alanine + UDP-N-Acetylmuramoyl-L-alanyl-D-glutamyl-meso-2,6-diaminoheptanedioate (PMID 21988831)
4-Amino-5-hydroxymethyl-2-methylpyrimidine + S-Adenosylmethionine <=> 5-Aminoimidazole ribonucleotide + 4-Amino-2-methyl-5-phosphomethylpyrimidine + 5'-Deoxyadenosine + L-Methionine + Formic acid + CO
Adenosine triphosphate + D-Glycero-D-manno-heptose 1-phosphate + Hydrogen ion => ADP-D-Glycero-D-manno-heptose + Pyrophosphate
alpha-Ketoglutarate + L-Isoleucine <=> 3-Methyl-2-oxovaleric acid + L-Glutamate
Adenosine triphosphate <=> Pyrophosphate
Peptide-L-methionine + Thioredoxin disulfide + Water + L-Methionine <=> Peptide-L-methionine (S)-S-oxide + Thioredoxin + L-methionine (S)-S-oxide
4 Hydrogen ion + Uroporphyrinogen III <=> 4 Carbon dioxide + Coproporphyrin III
alpha-Ketoglutarate + L-Glutamine + Hydrogen ion + NADPH => 2 L-Glutamate + NADP
2-Dehydro-3-deoxy-D-arabino-heptonate 7-phosphate <=> 3-Dehydroquinate + Phosphate
Adenosine triphosphate + Shikimic acid <=> ADP + Hydrogen ion + Shikimate 3-phosphate
L-Malic acid + NADP => Carbon dioxide + NADPH + Pyruvic acid
1,6-Anhydrous-N-Acetylmuramyl-tetrapeptide + Water => D-Alanine + 1,6-Anhydrous-N-Acetylmuramyl-tripeptide (PMID 21988831)
L-Arginine + Adenosine triphosphate + tRNA(Arg) <=> Adenosine monophosphate + L-Arginyl-tRNA(Arg) + Pyrophosphate
2-Demethylmenaquinone 8 + S-Adenosylmethionine <=> Menaquinone + S-Adenosylhomocysteine
2-Phytyl-1,4-naphthoquinone + S-Adenosylmethionine <=> Phylloquinone + S-Adenosylhomocysteine
2-Octaprenylphenol + Oxygen + NADPH + Hydrogen ion <=> 2-Octaprenyl-6-hydroxyphenol + NADP + Water
Water + Phosphoribosyl-AMP <=> PhosphoribosylformiminoAICAR-phosphate
Fructose 1,6-bisphosphate + Water <=> Fructose 6-phosphate + Phosphate
Adenosine triphosphate + L-Glutamate + Ammonia <=> ADP + Phosphate + L-Glutamine
Glucose 1-phosphate <=> Glucose 6-phosphate
PhosphoribosylformiminoAICAR-phosphate <=> Phosphoribulosylformimino-AICAR-P
L-Alanine-D-glutamate-meso-2,6-diaminoheptanedioate-D-alanine + Water => L-alanine-D-glutamate-meso-2,6-diaminoheptanedioate + D-Alanine (PMID 21988831)
Water + Histidinol phosphate <=> L-Histidinol + Phosphate
dTDP-D-Glucose <=> 4,6-Dideoxy-4-oxo-dTDP-D-glucose + Water
dTDP-4-Dehydro-6-deoxy-L-mannose + Hydrogen ion + NADPH <=> Deoxythymidine diphosphate-L-rhamnose + NADP
Thymidine 5'-triphosphate + Glucose 1-phosphate + Hydrogen ion <=> dTDP-D-Glucose + Pyrophosphate